# KICSTOR complex
Type: complex
Organism: Homo sapiens
Identifier: SIGNOR-C624
Members: C12orf66, SZT2, ITFG2, KPTN

Targets:
1. KICSTOR complex (complex) up-regulates the activity of GATOR1 (complex) by binding. PMID 28199306